PYK2 (SGD:S000005874)
Organism: Saccharomyces cerevisiae S288C
Type: Gene Ontology causal activity model

Annotated activities:
- PYK2 has melatonin binding [direct assay: PMID 31708896]
- PYK2 acts in glycolytic process [mutant phenotype: PMID 9139918]
- PYK2 has pyruvate kinase activity [mutant phenotype: PMID 9139918]
Other statements:
- PYK2 (located in cytoplasm) [high throughput direct assay: PMID 14562095]
- PYK2 (located in mitochondrion) [direct assay: PMID 16962558]